MNXR188025: equisitin synthetase

Reaction: diphosphate + N-desmethylequisetin + AMP + ACP = O(3)-[S-(3-{(1R,2S,6S,8R)-2,8-dimethyl-3-[(E)-prop-1-enyl]-4,5-didehydrodecalin-2-yl}-3-oxopropanoyl)pantetheine-4'-phosphoryl]-L-serine residue + ATP + L-serine
Not balanced or not checked.
Compounds:
- diphosphate (MNXM11; chebi:33019), HO7P2, charge -3, SMILES [H]OP(=O)([O-])OP(=O)([O-])[O-]
- N-desmethylequisetin (MNXM1368251; seedM:cpd31635), C21H28NO4, charge -1, SMILES C/C=C/[C@@H]1C=C[C@@H]2C[C@H](C)CC[C@H]2[C@]1(C)C(=O)C1=C([O-])[C@H](CO)NC1=O
- AMP (MNXM728294; chebi:456215), C10H12N5O7P, charge -2, SMILES NC1=NC=NC2=C1N=CN2[C@@H]1O[C@H](COP(=O)([O-])[O-])[C@@H](O)[C@H]1O
- ACP (MNXM740696; seedM:cpd11493)
- O(3)-[S-(3-{(1R,2S,6S,8R)-2,8-dimethyl-3-[(E)-prop-1-enyl]-4,5-didehydrodecalin-2-yl}-3-oxopropanoyl)pantetheine-4'-phosphoryl]-L-serine residue (MNXM147665; chebi:142062), C32H49N3O10PS*2, charge -1, SMILES [*]N[C@@H](COP(=O)([O-])OCC(C)(C)[C@@H](O)C(=O)NCCC(=O)NCCSC(=O)CC(=O)[C@@]1(C)[C@@H]2CC[C@@H](C)C[C@H]2C=C[C@H]1/C=C/C)C([*])=O
- ATP (MNXM3; chebi:30616), C10H12N5O13P3, charge -4, SMILES NC1=NC=NC2=C1N=CN2[C@@H]1O[C@H](COP(=O)([O-])OP(=O)([O-])OP(=O)([O-])[O-])[C@@H](O)[C@H]1O
- L-serine (MNXM737787; chebi:33384), C3H7NO3, charge 0, SMILES [NH3+][C@@H](CO)C(=O)[O-]

The same reaction in each source database:
- ModelSEED rxn48473 (equisitin synthetase): ATP + L-Serine + CPD-17994 = PPi + AMP + H+ + ACP + N-desmethylequisetin
